# ADRA2C-ADRB2 complex

Organism: Homo sapiens
Source: CORUM
Cell line: HEK293 cells
Purification: coimmunoprecipitation; confocal microscopy
Reference: PMID 16757535

Functional assays with the alpha(2)AR-specific agonist brimonidine (UK 14,304) revealed that coexpression of beta(2)AR with alpha(2C)AR enhanced alpha(2C)AR-mediated activation of extracellular signal-regulated kinase 1/2. Furthermore, analyses of agonist-promoted receptor endocytosis demonstrated enhanced alpha(2C)AR internalization in response to alpha(2)AR agonists when alpha(2C)AR and beta(2)AR were coexpressed. In addition, substantial cointernalization of alpha(2C)AR in response to betaAR agonists was observed when alpha(2C)AR was coexpressed with beta(2)AR. These data reveal that alpha(2C)AR can interact with beta(2)AR in cells in a manner that regulates alpha(2C)AR surface expression, internalization, and functionality (PMID: 16757535).

Subunits (2):
- ADRA2C (adrenoceptor alpha 2C): Alpha-2C adrenergic receptor
- ADRB2 (adrenoceptor beta 2): Beta-2 adrenergic receptor

Functions: intracellular protein transport; G protein-coupled receptor signaling pathway; membrane; receptor internalization; ERK1 and ERK2 cascade; adrenergic receptor signaling pathway
